Cyclobenzaprine hydrochloride (USP)
KEGG drug D00772
Also called: Flexeril (TN)

Properties
* Formula: C20H21N. HCl
* Exact mass: 311.1441
* Mol weight: 311.85

Efficacy
* Muscle relaxant

Class
* Musculo-skeletal system agent
* DG02029  Muscle relaxant
* DG01974  Centrally acting muscle relaxant

Products
* CYCLOBENZAPRINE (Macleods Pharmaceuticals Limited), CYCLOBENZAPRINE HCL (Advanced Rx Pharmacy of Tennessee), CYCLOBENZAPRINE HCL (Advanced Rx Pharmacy of Tennessee), CYCLOBENZAPRINE HCL (Advanced Rx of Tennessee), CYCLOBENZAPRINE HCL (Advanced Rx of Tennessee), CYCLOBENZAPRINE HCL (Advanced Rx of Tennessee), CYCLOBENZAPRINE HCL (Advanced Rx of Tennessee), CYCLOBENZAPRINE HCL (PHOENIX RX LLC), CYCLOBENZAPRINE HCL ER (Direct_Rx), CYCLOBENZAPRINE HYDROCHLORIDE (A-S Medication Solutions), CYCLOBENZAPRINE HYDROCHLORIDE (A-S Medication Solutions), CYCLOBENZAPRINE HYDROCHLORIDE (A-S Medication Solutions), CYCLOBENZAPRINE HYDROCHLORIDE (A-S Medication Solutions), CYCLOBENZAPRINE HYDROCHLORIDE (A-S Medication Solutions), CYCLOBENZAPRINE HYDROCHLORIDE (A-S Medication Solutions), CYCLOBENZAPRINE HYDROCHLORIDE (A-S Medication Solutions), CYCLOBENZAPRINE HYDROCHLORIDE (A-S Medication Solutions), CYCLOBENZAPRINE HYDROCHLORIDE (A-S Medication Solutions), CYCLOBENZAPRINE HYDROCHLORIDE (A-S Medication Solutions), CYCLOBENZAPRINE HYDROCHLORIDE (A-S Medication Solutions), CYCLOBENZAPRINE HYDROCHLORIDE (ASCLEMED USA), CYCLOBENZAPRINE HYDROCHLORIDE (ASCLEMED USA), CYCLOBENZAPRINE HYDROCHLORIDE (Advagen Pharma Limited), CYCLOBENZAPRINE HYDROCHLORIDE (Advanced Rx of Tennessee), CYCLOBENZAPRINE HYDROCHLORIDE (Advanced Rx of Tennessee), CYCLOBENZAPRINE HYDROCHLORIDE (Advanced Rx of Tennessee), CYCLOBENZAPRINE HYDROCHLORIDE (Advanced Rx of Tennessee), CYCLOBENZAPRINE HYDROCHLORIDE (Advanced Rx of Tennessee), CYCLOBENZAPRINE HYDROCHLORIDE (Alembic Pharmaceuticals), CYCLOBENZAPRINE HYDROCHLORIDE (American Health Packaging), CYCLOBENZAPRINE HYDROCHLORIDE (American Health Packaging), CYCLOBENZAPRINE HYDROCHLORIDE (Amneal Pharmaceuticals LLC), CYCLOBENZAPRINE HYDROCHLORIDE (Amneal Pharmaceuticals of New York LLC), CYCLOBENZAPRINE HYDROCHLORIDE (Amneal Pharmaceuticals of New York LLC), CYCLOBENZAPRINE HYDROCHLORIDE (Aphena Pharma Solutions - Tennessee), CYCLOBENZAPRINE HYDROCHLORIDE (Aphena Pharma Solutions - Tennessee), CYCLOBENZAPRINE HYDROCHLORIDE (Aphena Pharma Solutions - Tennessee), CYCLOBENZAPRINE HYDROCHLORIDE (Aphena Pharma Solutions - Tennessee), CYCLOBENZAPRINE HYDROCHLORIDE (Asclemed USA), CYCLOBENZAPRINE HYDROCHLORIDE (Asclemed USA), CYCLOBENZAPRINE HYDROCHLORIDE (Asclemed USA), CYCLOBENZAPRINE HYDROCHLORIDE (Asclemed USA), CYCLOBENZAPRINE HYDROCHLORIDE (Asclemed USA), CYCLOBENZAPRINE HYDROCHLORIDE (Asclemed USA), CYCLOBENZAPRINE HYDROCHLORIDE (Asclemed USA), CYCLOBENZAPRINE HYDROCHLORIDE (Asclemed USA), CYCLOBENZAPRINE HYDROCHLORIDE (Asclemed USA), CYCLOBENZAPRINE HYDROCHLORIDE (Asclemed USA), CYCLOBENZAPRINE HYDROCHLORIDE (Asclemed USA), CYCLOBENZAPRINE HYDROCHLORIDE (Asclemed USA), CYCLOBENZAPRINE HYDROCHLORIDE (Aurobindo Pharma Limited), CYCLOBENZAPRINE HYDROCHLORIDE (AvKARE), CYCLOBENZAPRINE HYDROCHLORIDE (AvPAK), CYCLOBENZAPRINE HYDROCHLORIDE (AvPAK), CYCLOBENZAPRINE HYDROCHLORIDE (Bryant Ranch Prepack), CYCLOBENZAPRINE HYDROCHLORIDE (Bryant Ranch Prepack), CYCLOBENZAPRINE HYDROCHLORIDE (Bryant Ranch Prepack), CYCLOBENZAPRINE HYDROCHLORIDE (Bryant Ranch Prepack), CYCLOBENZAPRINE HYDROCHLORIDE (Bryant Ranch Prepack), CYCLOBENZAPRINE HYDROCHLORIDE (Bryant Ranch Prepack), CYCLOBENZAPRINE HYDROCHLORIDE (Bryant Ranch Prepack), CYCLOBENZAPRINE HYDROCHLORIDE (Bryant Ranch Prepack), CYCLOBENZAPRINE HYDROCHLORIDE (Bryant Ranch Prepack), CYCLOBENZAPRINE HYDROCHLORIDE (Bryant Ranch Prepack), CYCLOBENZAPRINE HYDROCHLORIDE (Bryant Ranch Prepack), CYCLOBENZAPRINE HYDROCHLORIDE (Bryant Ranch Prepack), CYCLOBENZAPRINE HYDROCHLORIDE (Bryant Ranch Prepack), CYCLOBENZAPRINE HYDROCHLORIDE (Bryant Ranch Prepack), CYCLOBENZAPRINE HYDROCHLORIDE (Bryant Ranch Prepack), CYCLOBENZAPRINE HYDROCHLORIDE (Bryant Ranch Prepack), CYCLOBENZAPRINE HYDROCHLORIDE (Bryant Ranch Prepack), CYCLOBENZAPRINE HYDROCHLORIDE (Bryant Ranch Prepack), CYCLOBENZAPRINE HYDROCHLORIDE (Bryant Ranch Prepack), CYCLOBENZAPRINE HYDROCHLORIDE (Bryant Ranch Prepack), CYCLOBENZAPRINE HYDROCHLORIDE (Bryant Ranch Prepack), CYCLOBENZAPRINE HYDROCHLORIDE (Bryant Ranch Prepack), CYCLOBENZAPRINE HYDROCHLORIDE (Bryant Ranch Prepack), CYCLOBENZAPRINE HYDROCHLORIDE (Bryant Ranch Prepack), CYCLOBENZAPRINE HYDROCHLORIDE (Cipla USA), CYCLOBENZAPRINE HYDROCHLORIDE (Coupler LLC), CYCLOBENZAPRINE HYDROCHLORIDE (Coupler LLC), CYCLOBENZAPRINE HYDROCHLORIDE (DIRECT RX), CYCLOBENZAPRINE HYDROCHLORIDE (DIRECT RX), CYCLOBENZAPRINE HYDROCHLORIDE (DirectRx), CYCLOBENZAPRINE HYDROCHLORIDE (Direct_Rx), CYCLOBENZAPRINE HYDROCHLORIDE (Doc Rx), CYCLOBENZAPRINE HYDROCHLORIDE (Doc Rx), CYCLOBENZAPRINE HYDROCHLORIDE (EXELAN PHARMACEUTICALS), CYCLOBENZAPRINE HYDROCHLORIDE (Golden State Medical Supply), CYCLOBENZAPRINE HYDROCHLORIDE (Jubilant Cadista Pharmaceuticals), CYCLOBENZAPRINE HYDROCHLORIDE (KVK-TECH), CYCLOBENZAPRINE HYDROCHLORIDE (Major Pharmaceuticals), CYCLOBENZAPRINE HYDROCHLORIDE (Medsource Pharmaceuticals), CYCLOBENZAPRINE HYDROCHLORIDE (NCS HealthCare of KY), CYCLOBENZAPRINE HYDROCHLORIDE (NCS HealthCare of KY), CYCLOBENZAPRINE HYDROCHLORIDE (NORTHSTAR RX LLC), CYCLOBENZAPRINE HYDROCHLORIDE (Northwind Pharmaceuticals), CYCLOBENZAPRINE HYDROCHLORIDE (Northwind Pharmaceuticals), CYCLOBENZAPRINE HYDROCHLORIDE (Northwind Pharmaceuticals), CYCLOBENZAPRINE HYDROCHLORIDE (Northwind Pharmaceuticals), CYCLOBENZAPRINE HYDROCHLORIDE (Northwind Pharmaceuticals), CYCLOBENZAPRINE HYDROCHLORIDE (Northwind Pharmaceuticals), CYCLOBENZAPRINE HYDROCHLORIDE (NuCare Pharmaceuticals), CYCLOBENZAPRINE HYDROCHLORIDE (NuCare Pharmaceuticals), CYCLOBENZAPRINE HYDROCHLORIDE (NuCare Pharmaceuticals), CYCLOBENZAPRINE HYDROCHLORIDE (NuCare Pharmaceuticals), CYCLOBENZAPRINE HYDROCHLORIDE (NuCare Pharmaceuticals), CYCLOBENZAPRINE HYDROCHLORIDE (NuCare Pharmaceuticals), CYCLOBENZAPRINE HYDROCHLORIDE (NuCare Pharmaceuticals), CYCLOBENZAPRINE HYDROCHLORIDE (NuCare Pharmaceuticals), CYCLOBENZAPRINE HYDROCHLORIDE (NuCare Pharmaceuticals), CYCLOBENZAPRINE HYDROCHLORIDE (NuCare Pharmaceuticals), CYCLOBENZAPRINE HYDROCHLORIDE (NuCare Pharmaceuticals), CYCLOBENZAPRINE HYDROCHLORIDE (NuCare Pharmaceuticals), CYCLOBENZAPRINE HYDROCHLORIDE (NuCare Pharmaceuticals), CYCLOBENZAPRINE HYDROCHLORIDE (NuCare Pharmaceutuicals), CYCLOBENZAPRINE HYDROCHLORIDE (PD-Rx Pharmaceuticals), CYCLOBENZAPRINE HYDROCHLORIDE (PD-Rx Pharmaceuticals), CYCLOBENZAPRINE HYDROCHLORIDE (PD-Rx Pharmaceuticals), CYCLOBENZAPRINE HYDROCHLORIDE (PD-Rx Pharmaceuticals), CYCLOBENZAPRINE HYDROCHLORIDE (PD-Rx Pharmaceuticals), CYCLOBENZAPRINE HYDROCHLORIDE (PD-Rx Pharmaceuticals), CYCLOBENZAPRINE HYDROCHLORIDE (PHOENIX RX LLC), CYCLOBENZAPRINE HYDROCHLORIDE (PHOENIX RX LLC), CYCLOBENZAPRINE HYDROCHLORIDE (PHOENIX RX LLC), CYCLOBENZAPRINE HYDROCHLORIDE (Pharmasource Meds), CYCLOBENZAPRINE HYDROCHLORIDE (Preferred Pharmaceuticals), CYCLOBENZAPRINE HYDROCHLORIDE (Preferred Pharmaceuticals), CYCLOBENZAPRINE HYDROCHLORIDE (Preferred Pharmaceuticals), CYCLOBENZAPRINE HYDROCHLORIDE (Preferred Pharmaceuticals), CYCLOBENZAPRINE HYDROCHLORIDE (Preferred Pharmaceuticals), CYCLOBENZAPRINE HYDROCHLORIDE (Preferred Pharmaceuticals), CYCLOBENZAPRINE HYDROCHLORIDE (Preferred Pharmaceuticals), CYCLOBENZAPRINE HYDROCHLORIDE (Preferred Pharmaceuticals), CYCLOBENZAPRINE HYDROCHLORIDE (Proficient Rx LP), CYCLOBENZAPRINE HYDROCHLORIDE (Proficient Rx LP), CYCLOBENZAPRINE HYDROCHLORIDE (Proficient Rx LP), CYCLOBENZAPRINE HYDROCHLORIDE (Proficient Rx LP), CYCLOBENZAPRINE HYDROCHLORIDE (Proficient Rx LP), CYCLOBENZAPRINE HYDROCHLORIDE (Proficient Rx LP), CYCLOBENZAPRINE HYDROCHLORIDE (Proficient Rx LP), CYCLOBENZAPRINE HYDROCHLORIDE (Proficient Rx LP), CYCLOBENZAPRINE HYDROCHLORIDE (Proficient Rx LP), CYCLOBENZAPRINE HYDROCHLORIDE (Proficient Rx LP), CYCLOBENZAPRINE HYDROCHLORIDE (QPharma), CYCLOBENZAPRINE HYDROCHLORIDE (Quality Care Products LLC), CYCLOBENZAPRINE HYDROCHLORIDE (Quality Care Products), CYCLOBENZAPRINE HYDROCHLORIDE (REMEDYREPACK), CYCLOBENZAPRINE HYDROCHLORIDE (REMEDYREPACK), CYCLOBENZAPRINE HYDROCHLORIDE (REMEDYREPACK), CYCLOBENZAPRINE HYDROCHLORIDE (REMEDYREPACK), CYCLOBENZAPRINE HYDROCHLORIDE (REMEDYREPACK), CYCLOBENZAPRINE HYDROCHLORIDE (REMEDYREPACK), CYCLOBENZAPRINE HYDROCHLORIDE (REMEDYREPACK), CYCLOBENZAPRINE HYDROCHLORIDE (REMEDYREPACK), CYCLOBENZAPRINE HYDROCHLORIDE (REMEDYREPACK), CYCLOBENZAPRINE HYDROCHLORIDE (REMEDYREPACK), CYCLOBENZAPRINE HYDROCHLORIDE (REMEDYREPACK), CYCLOBENZAPRINE HYDROCHLORIDE (REMEDYREPACK), CYCLOBENZAPRINE HYDROCHLORIDE (RedPharm Drug), CYCLOBENZAPRINE HYDROCHLORIDE (RedPharm Drug), CYCLOBENZAPRINE HYDROCHLORIDE (RedPharm Drug), CYCLOBENZAPRINE HYDROCHLORIDE (Redpharm Drug), CYCLOBENZAPRINE HYDROCHLORIDE (Redpharm Drug), CYCLOBENZAPRINE HYDROCHLORIDE (Redpharm Drug), CYCLOBENZAPRINE HYDROCHLORIDE (Redpharm Drug), CYCLOBENZAPRINE HYDROCHLORIDE (Rising Pharma Holdings), CYCLOBENZAPRINE HYDROCHLORIDE (Rising Pharma Holdings), CYCLOBENZAPRINE HYDROCHLORIDE (SA3), CYCLOBENZAPRINE HYDROCHLORIDE (SOLA Pharmaceuticals), CYCLOBENZAPRINE HYDROCHLORIDE (ST. MARY'S MEDICAL PARK PHARMACY), CYCLOBENZAPRINE HYDROCHLORIDE (ST. MARY'S MEDICAL PARK PHARMACY), CYCLOBENZAPRINE HYDROCHLORIDE (ST. MARY'S MEDICAL PARK PHARMACY), CYCLOBENZAPRINE HYDROCHLORIDE (Solco Healthcare U.S.), CYCLOBENZAPRINE HYDROCHLORIDE (Sportpharm), CYCLOBENZAPRINE HYDROCHLORIDE (Sportpharm), CYCLOBENZAPRINE HYDROCHLORIDE (St Mary's Medical Park Pharmacy), CYCLOBENZAPRINE HYDROCHLORIDE (St Mary's Medical Park Pharmacy), CYCLOBENZAPRINE HYDROCHLORIDE (St. Mary's Medical Park Pharmacy), CYCLOBENZAPRINE HYDROCHLORIDE (St. Mary's Medical Park Pharmacy), CYCLOBENZAPRINE HYDROCHLORIDE (Teva Pharmaceuticals USA), CYCLOBENZAPRINE HYDROCHLORIDE (Teva Pharmaceuticals USA), CYCLOBENZAPRINE HYDROCHLORIDE (TruPharma LLC), CYCLOBENZAPRINE HYDROCHLORIDE (Unichem Pharmaceuticals (USA)), CYCLOBENZAPRINE HYDROCHLORIDE (Upsher-Smith Laboratories), FEXMID (Rising Pharma Holdings)

Classification
* Anatomical Therapeutic Chemical (ATC) classification > M MUSCULO-SKELETAL SYSTEM > M03 MUSCLE RELAXANTS > M03B MUSCLE RELAXANTS, CENTRALLY ACTING AGENTS > M03BX Other centrally acting agents > M03BX08 Cyclobenzaprine
* USP drug classification > Skeletal Muscle Relaxants > Cyclobenzaprine
* Drug groups > Musculo-skeletal system agent > DG02029  Muscle relaxant > DG01974  Centrally acting muscle relaxant > DG00775  Cyclobenzaprine

Comment
* Tricyclic compounds
* ATC code: M03BX08
* Chemical structure group: DG00775
* Product (DG00775): D00772<US>

Cross-references
* CAS: 6202-23-9
* PubChem: 7847837
* LigandBox: D00772
* NIKKAJI: J220.308A
